superpathway of thiosulfate metabolism (Desulfovibrio sulfodismutans)

Organisms with evidence: Archaeoglobus fulgidus, Arabidopsis thaliana, Escherichia coli str. K-12 substr. MG1655, Homo sapiens, Saccharomyces cerevisiae, endosymbiont of Riftia pachyptila, Ensifer meliloti, Allochromatium vinosum, Salmonella enterica subsp. enterica serovar Typhimurium, Nitratidesulfovibrio vulgaris, Megalodesulfovibrio gigas, Nitratidesulfovibrio vulgaris str. Hildenborough
Source: MetaCyc
The source copy stores no step order; order and directions below are inferred from shared metabolites.

Steps:
1. H+ + sulfate + ATP <=> adenosine 5'-phosphosulfate + diphosphate (EC 2.7.7.4; SULFATE-ADENYLYLTRANS-RXN)
   enzyme: sulfate adenylyltransferase [Archaeoglobus fulgidus], encoded by sat (AF_1667); cofactors: Zn2+
   enzyme: sulfate adenylyltransferase [Arabidopsis thaliana], encoded by APS2 (At1g19920), APS1 (At3g22890); located in chloroplast
   enzyme: sulfate adenylyltransferase [Escherichia coli], encoded by cysD (b2752) + cysN (b2751); located in cytosol
   enzyme: sulfate adenylyltransferase [Homo sapiens], encoded by PAPSS1 (O43252), PAPSS2 (O95340)
   enzyme: sulfate adenylyltransferase [Saccharomyces cerevisiae], encoded by met3 (YJR010W); cofactors: Mg2+; inhibited by AMP (competitive), adenosine 5'-phosphosulfate (allosteric), hydrogen sulfide
   enzyme: sulfate adenylyltransferase, gene not recorded; cofactors: Zn2+, Co2+
   enzyme: sulfate adenylyltransferase [Arabidopsis thaliana], encoded by APS3 (At4g14680)
   enzyme: sulfate adenylyltransferase [endosymbiont of Riftia pachyptila], encoded by sat (Q54506)
   enzyme: ATP sulfurylase [Arabidopsis thaliana], encoded by APS4 (At5g43780)
   enzyme: sulfate adenylyltransferase, gene not recorded (protein sulfate adenylyltransferase large subunit + sulfate adenylyltransferase small subunit)
   enzyme: sulfate adenylyltransferase [Sinorhizobium meliloti], encoded by cysD (R00943) + cysN (R01111)
   enzyme: sulfate adenylyltransferase [Allochromatium vinosum], encoded by sat (Alvin_1118), cysD (D3RNJ5), cysN (D3RNJ6)
2. adenosine 5'-phosphosulfate + Reduced-AprM <=> sulfite + AMP + Oxidized-AprM + 2 H+ (EC 1.8.99.2; RXN-23218)
   enzyme: adenylylsulfate reductase, gene not recorded
3. thiosulfate + 2 thiol => sulfite + hydrogen sulfide + a disulfide + H+ (EC 2.8.1.3; RXN-8202)
   enzyme: thiosulfate—thiol sulfurtransferase [Saccharomyces cerevisiae], encoded by RDL2 (YOR286W); located in mitochondrial lumen
4. Reduced-AprM + a menaquinone => Oxidized-AprM + a menaquinol (RXN-23217)
   enzyme: AprM:menaquinone reductase, gene not recorded
5. a [DsrC]-trisulfide + 3 H2O + NAD+ <=> sulfite + a [DsrC protein]-dithiol + NADH + 3 H+ (EC 1.8.1.M5; RXN-17803)
   enzyme: dissimilatory sulfite reductase [Salmonella enterica], encoded by asrA (STM2548) + asrB (STM2549); cofactors: a [4Fe-4S] iron-sulfur cluster, siroheme
   enzyme: dissimilatory sulfite reductase [Archaeoglobus fulgidus], encoded by dsrA (AF_0423) + dsrB (AF_0424); cofactors: a [4Fe-4S] iron-sulfur cluster, siroheme
   enzyme: dissimilatory sulfite reductase [Desulfovibrio vulgaris], encoded by dsvA (DVU_0402) + dsvB (DVU_0403); cofactors: a [4Fe-4S] iron-sulfur cluster, siroheme
   enzyme: dissimilatory sulfite reductase [Desulfovibrio gigas], encoded by dsrB, dsrA; located in cytosol
6. a [DsrC]-trisulfide + 2 electron-transfer quinol => hydrogen sulfide + a [DsrC protein]-dithiol + 2 electron-transfer quinone (EC 1.8.5.M1; RXN-17804)
   enzyme: DsrC-trisulfide reductase [Desulfovibrio vulgaris], encoded by dsrK (Q72CJ4)

Genes (18): sat, APS2, cysD, cysN, PAPSS1, APS1, PAPSS2, met3, APS3, APS4, RDL2, asrA, asrB, dsrA, dsrB, dsvA, dsvB, dsrK

Identifier: PWY-5306
Pathway class: Generation of Precursor Metabolites and Energy; Sulfite Oxidation; Sulfur Disproportionation
Sub-pathways: sulfite oxidation III
Expected taxonomic range: Pseudomonadota
Key reactions: adenylylsulfate reductase
